Vardenafil Dihydrochloride
Mus musculus, Comparative Toxicogenomics Database, MeSH D000069058

Vardenafil Dihydrochloride results in decreased expression of mRNA:
- Bmp2, Myc (PMID 32513693)

Vardenafil Dihydrochloride results in increased expression of mRNA:
- Ogn, Spp1 (PMID 32513693)

Interactions in context:
- Vardenafil Dihydrochloride inhibits the reaction [Lithocholic Acid results in increased expression of CASP1 mRNA] (PMID 29794447)
- Vardenafil Dihydrochloride inhibits the reaction [Lithocholic Acid results in increased expression of CASP1 protein] (PMID 29794447)
- Vardenafil Dihydrochloride inhibits the reaction [Lithocholic Acid results in decreased expression of GCLC mRNA] (PMID 29794447)
- Vardenafil Dihydrochloride inhibits the reaction [Lithocholic Acid results in decreased expression of GCLM mRNA] (PMID 29794447)
- Vardenafil Dihydrochloride inhibits the reaction [Lithocholic Acid results in decreased expression of HMOX1 mRNA] (PMID 29794447)
- Vardenafil Dihydrochloride inhibits the reaction [Lithocholic Acid results in increased expression of and results in increased secretion of IL1B protein] (PMID 29794447)
- Vardenafil Dihydrochloride inhibits the reaction [Lithocholic Acid results in increased expression of IL1B mRNA] (PMID 29794447)
- Vardenafil Dihydrochloride inhibits the reaction [Lithocholic Acid results in increased expression of IL6 protein] (PMID 29794447)
- Vardenafil Dihydrochloride inhibits the reaction [Lithocholic Acid results in decreased expression of NFE2L2 mRNA] (PMID 29794447)
- Vardenafil Dihydrochloride inhibits the reaction [Lithocholic Acid results in decreased expression of NFE2L2 protein] (PMID 29794447)
- Vardenafil Dihydrochloride inhibits the reaction [Lithocholic Acid results in increased expression of NLRP3 mRNA] (PMID 29794447)
- Vardenafil Dihydrochloride inhibits the reaction [Lithocholic Acid results in increased expression of NLRP3 protein] (PMID 29794447)
- Vardenafil Dihydrochloride inhibits the reaction [Lithocholic Acid results in decreased expression of NQO1 mRNA] (PMID 29794447)
- Vardenafil Dihydrochloride inhibits the reaction [Lithocholic Acid results in increased expression of PYCARD mRNA] (PMID 29794447)
- Vardenafil Dihydrochloride inhibits the reaction [Lithocholic Acid results in increased expression of PYCARD protein] (PMID 29794447)
- Vardenafil Dihydrochloride inhibits the reaction [Lithocholic Acid results in increased expression of TNF protein] (PMID 29794447)

Effects on cell and tissue processes:
- Vardenafil Dihydrochloride results in increased adipose tissue development, in 3T3-L1 Cells (PMID 20471953)
- Vardenafil Dihydrochloride results in increased bone development, in Bone and Bones (PMID 32513693)
- Vardenafil Dihydrochloride results in increased bone mineralization, in Skeleton (PMID 32513693)
- Vardenafil Dihydrochloride inhibits the reaction [Lithocholic Acid results in decreased cell redox homeostasis], in Liver (PMID 29794447)
- Vardenafil Dihydrochloride inhibits the reaction [[Lithocholic Acid results in decreased cell redox homeostasis] which results in decreased abundance of Antioxidants], in Liver (PMID 29794447)
- Vardenafil Dihydrochloride inhibits the reaction [Lithocholic Acid results in increased glutathione metabolic process], in Liver (PMID 29794447)
- Vardenafil Dihydrochloride inhibits the reaction [[Lithocholic Acid results in increased glutathione metabolic process] which results in decreased abundance of Glutathione], in Liver (PMID 29794447)
- Vardenafil Dihydrochloride inhibits the reaction [Lithocholic Acid results in increased lipid oxidation], in Liver (PMID 29794447)
- Vardenafil Dihydrochloride inhibits the reaction [[Lithocholic Acid results in increased lipid oxidation] which results in increased abundance of 4-hydroxy-2-nonenal], in Liver (PMID 29794447)
- Vardenafil Dihydrochloride inhibits the reaction [[Lithocholic Acid results in increased lipid oxidation] which results in increased abundance of Malondialdehyde], in Liver (PMID 29794447)
- Vardenafil Dihydrochloride inhibits the reaction [Lithocholic Acid results in increased negative regulation of superoxide dismutase activity], in Liver (PMID 29794447)
- Vardenafil Dihydrochloride inhibits the reaction [Lithocholic Acid results in increased nitric oxide metabolic process], in Liver (PMID 29794447)
- Vardenafil Dihydrochloride inhibits the reaction [[Lithocholic Acid results in increased nitric oxide metabolic process] which results in increased abundance of Nitrogen Oxides], in Liver (PMID 29794447)
- Vardenafil Dihydrochloride results in increased osteoblast proliferation, in Mesenchymal Stem Cells, Cells, Cultured (PMID 32513693)
- Vardenafil Dihydrochloride inhibits the reaction [[TNFSF11 protein co-treated with CSF1R protein] results in increased osteoclast proliferation], in Mesenchymal Stem Cells, Cells, Cultured (PMID 32513693)
- Vardenafil Dihydrochloride results in decreased osteoclast proliferation, in Bone and Bones (PMID 32513693)
- Vardenafil Dihydrochloride inhibits the reaction [Lithocholic Acid results in increased positive regulation of NF-kappaB transcription factor activity], in Liver (PMID 29794447)
- Vardenafil Dihydrochloride inhibits the reaction [Lithocholic Acid results in increased positive regulation of NLRP3 inflammasome complex assembly], in Liver (PMID 29794447)
